Left side:
- a menaquinone: POLYMER:9537; formula C11H8O2(C5H8)n, charge (0)(0)n; polymer of CHEBI:16374
- sulfite: CHEBI:17359; formula O3S, charge -2; SMILES O=S([O-])[O-]
- H2O [water]: CHEBI:15377; formula H2O, charge 0; SMILES O
Right side:
- a menaquinol: POLYMER:9539; formula C11H10O2(C5H8)n, charge (0)(0)n; polymer of CHEBI:18151
- sulfate: CHEBI:16189; formula O4S, charge -2; SMILES O=S(=O)([O-])[O-]
Status: approved, chemically balanced.

Enzymes curated in Swiss-Prot (1 proteins, 1 organisms):
- Allochromatium vinosum (strain ATCC 17899 / DSM 180 / NBRC 103801 / NCIMB 10441 / D) (Chromatium vinosum): soeA, Sulfite dehydrogenase subunit A (D3RNN8; experimental; PMID:24030319)

Literature: PMID:24030319

These participants make up RHEA:57012: a menaquinone + sulfite + H2O = a menaquinol + sulfate
Cross-references: MetaCyc RXN-15349
Specific form of: a quinone + sulfite + H2O = a quinol + sulfate (RHEA:50760)
